cd36, CD36 molecule (thrombospondin receptor) (Danio rerio)
===========================================================

Lipid-related gene in the LIPID MAPS Proteome Database (LMP011813). Gene ID 436636. UniProt Q6DHC7.

Synonyms: zgc:92513
GO process: cell adhesion (IEA); response to prostaglandin (IDA); response to vitamin B3 (IDA)
GO component: integral component of membrane (IEA)
Domains: Adhesion molecule CD36; CD36 antigen